guanidine carboxylase
EC 6.3.4.26

Reactions in KEGG:
  ATP + Guanidine + HCO3- <=> ADP + Orthophosphate + Carboxyguanidine (R13626)

Orthologs:
  urea/guanidine carboxylase (uca, K01941)
